# dme-miR-287-3p

Organism: Drosophila melanogaster
Source: miRTarBase
Content: experimentally tested microRNA to target interactions; genes are those of the organism named

Repressed targets with strong evidence (1):
- CRMP (Collapsin Response Mediator Protein): Luciferase reporter assay; PMID 15738385

Tested and not found to be a functional target (1):
- Dlip1 (Dorsal interacting protein 1): Luciferase reporter assay; PMID 15738385
